Spheroidene biosynthesis in Rhodobacter capsulatus (Rhodopseudomonas capsulata)

Class: Carotenoid biosynthesis

Member: Demethylspheroidene O-methyltransferase, gene crtF, UniProt P0CY89, EC 2.1.1.210
  demethylspheroidene + S-adenosyl-L-methionine = spheroidene + S-adenosyl-L-homocysteine + H(+) [RHEA:30903]
  Function: Methyltransferase that mediates the O-methylation of 1-hydroxy carotenoids. Converts hydroxyneurosporene to methoxyneurosporene or demethylspheroidene to spheroidene. Also able to produce spirilloxanthin.
Member: Protein CrtJ, gene crtJ, UniProt P26167
